TFTC complex (TATA-binding protein-free TAF-II-containing complex)
Homo sapiens, CORUM

Gene expression profiling revealed that Taf9 and Taf9b control the expression of different sets of genes.

Functions: nucleus; DNA topological change; DNA-templated transcription initiation; protein acetylation; positive regulation of DNA-templated transcription; chromosome organization
Purification: affinity chromatography technology; anti bait coimmunoprecipitation; molecular sieving
Reference: PMID 15899866

Subunits (17):
- SF3B3 (splicing factor 3b subunit 3): Splicing factor 3B subunit 3
- TAF6L (TATA-box binding protein associated factor 6 like): TAF6-like RNA polymerase II p300/CBP-associated factor-associated factor 65 kDa subunit 6L
- TAF7 (TATA-box binding protein associated factor 7): Transcription initiation factor TFIID subunit 7
- TAF9B (TATA-box binding protein associated factor 9b): Transcription initiation factor TFIID subunit 9B
- TAF5 (TATA-box binding protein associated factor 5): Transcription initiation factor TFIID subunit 5
- KAT2A (lysine acetyltransferase 2A): Histone acetyltransferase KAT2A
- TAF4 (TATA-box binding protein associated factor 4): Transcription initiation factor TFIID subunit 4
- SUPT3H (SPT3 homolog, SAGA and STAGA complex component): Transcription initiation protein SPT3 homolog
- TAF5L (TATA-box binding protein associated factor 5 like): TAF5-like RNA polymerase II p300/CBP-associated factor-associated factor 65 kDa subunit 5L
- TADA3 (transcriptional adaptor 3): Transcriptional adapter 3
- TAF2 (TATA-box binding protein associated factor 2): Transcription initiation factor TFIID subunit 2
- TAF12 (TATA-box binding protein associated factor 12): Transcription initiation factor TFIID subunit 12
- TAF6 (TATA-box binding protein associated factor 6): Transcription initiation factor TFIID subunit 6
- ATXN7 (ataxin 7): Ataxin-7
- TAF10 (TATA-box binding protein associated factor 10): Transcription initiation factor TFIID subunit 10
- TRRAP (transformation/transcription domain associated protein): Transformation/transcription domain-associated protein
- TAF9 (TATA-box binding protein associated factor 9): Transcription initiation factor TFIID subunit 9
